Reaction: 1-4,7,10,13,16,19-docosahexaenoyl-2-9-hexadecenoyl-sn-glycerol-3-phosphate + ethanolamine = Phosphatidylethanolamine(22:6(4Z,7Z,10Z,13Z,16Z,19Z)/16:1(9Z)) + H2O
Not balanced or not checked.
Compounds:
- 1-4,7,10,13,16,19-docosahexaenoyl-2-9-hexadecenoyl-sn-glycerol-3-phosphate (MNXM1093585; biggM:pa226n31619Z)
- ethanolamine (MNXM218; chebi:57603), C2H8NO, charge 1, SMILES [NH3+]CCO
- Phosphatidylethanolamine(22:6(4Z,7Z,10Z,13Z,16Z,19Z)/16:1(9Z)) (MNXM1093913; biggM:pe226n31619Z)
- H2O (WATER; mnx:WATER), H2O, charge 0, SMILES [H]O[H]

The same reaction in each source database:
- BiGG: Ethanolamine + H+ + 1-4,7,10,13,16,19-docosahexaenoyl-2-9-hexadecenoyl-sn-glycerol-3-phosphate = H2O H2O + Phosphatidylethanolamine(22:6(4Z,7Z,10Z,13Z,16Z,19Z)/16:1(9Z))

Names: Phospholipase D (22:6(4Z,7Z,10Z,13Z,16Z,19Z)/16:1(9Z)) (phosphatidylethanolamine)

Source identifiers: BiGG PLDPE_DHA_HDE_c
MetaNetX MNXR162185
